MYF6 (myogenic factor 6)
Homo sapiens, CollecTRI

Content: signed transcription factor to target gene interactions collected from curated and text-mined resources

Activated targets (4):
- ACACB (acetyl-CoA carboxylase beta): DoRothEA-A, ExTRI, GEREDB, HTRI, TRRUST; PMID 11076940, 12642900
- DES (desmin): ExTRI, Pavlidis2021, SIGNOR; PMID 8062833, 8382796
- MYOD1 (myogenic differentiation 1): ExTRI, GEREDB; PMID 12500905, 20978076, 2560751, 7852366
- TP73 (tumor protein p73): GEREDB; PMID 16007124

Repressed targets (2):
- CDKN1A (cyclin dependent kinase inhibitor 1A): GEREDB; PMID 17959144
- MYOG (myogenin): ExTRI, GEREDB; PMID 2560751, 7797078, 7852366, 9186058

Targets with no sign in the literature, counted as activated by default (8):
- FGF2 (fibroblast growth factor 2): ExTRI; PMID 8413199
- MEF2A (myocyte enhancer factor 2A): ExTRI; PMID 7852366
- MAPK1 (mitogen-activated protein kinase 1): ExTRI; PMID 14739931
- SCN8A (sodium voltage-gated channel alpha subunit 8): ExTRI; PMID 16358417
- TKT (transketolase): ExTRI; PMID 9266852
- MYF6 (myogenic factor 6): ExTRI; PMID 12435381, 12707053, 7739551, 7852366, 9266852
- CKM (creatine kinase, M-type): ExTRI; PMID 1847137
- MYF5 (myogenic factor 5): ExTRI; PMID 7852366
